Causal activity model. Organism: Saccharomyces cerevisiae S288C.

1. ribonucleoside-diphosphate reductase activity, thioredoxin disulfide as acceptor, enabled by CPX-1102 [automatically integrated combinatorial: GO_REF:0000123]
   ADP(3-) + thioredoxin dithiol => water + dADP(3-) + thioredoxin disulfide [GO_REF:0000123]
   occurs in: cytosol [GO_REF:0000123]
   part of: adenosine metabolic process [GO_REF:0000123]
   provides input for step 3 (YNK1 nucleoside diphosphate kinase activity) [automatically integrated combinatorial: GO_REF:0000123]

2. ribonucleoside-diphosphate reductase activity, thioredoxin disulfide as acceptor, enabled by CPX-1103 [automatically integrated combinatorial: GO_REF:0000123]
   thioredoxin dithiol + ADP(3-) => dADP(3-) + thioredoxin disulfide + water [GO_REF:0000123]
   occurs in: cytosol [GO_REF:0000123]
   part of: adenosine metabolic process [GO_REF:0000123]
   provides input for step 3 (YNK1 nucleoside diphosphate kinase activity) [automatically integrated combinatorial: GO_REF:0000123]

3. nucleoside diphosphate kinase activity, enabled by YNK1 [automatically integrated combinatorial: GO_REF:0000123]
   ATP(4-) + dADP(3-) => ADP(3-) + dATP(4-) [GO_REF:0000123]
   occurs in: cytosol [GO_REF:0000123]
   part of: adenosine metabolic process [GO_REF:0000123]

Gene products: CPX-1102, CPX-1103, YNK1

Model: adenosine deoxyribonucleotides de novo biosynthesis II